LPS lipid A biosynthesis in Marinomonas sp. (strain MWYL1)

Class: Bacterial outer membrane biogenesis

Member: Bifunctional protein GlmU, gene glmU (Mmwyl1_0771), UniProt A6VTC6, EC 2.7.7.23, 2.3.1.157
  alpha-D-glucosamine 1-phosphate + acetyl-CoA = N-acetyl-alpha-D-glucosamine 1-phosphate + CoA + H(+) [RHEA:13725]
  N-acetyl-alpha-D-glucosamine 1-phosphate + UTP + H(+) = UDP-N-acetyl-alpha-D-glucosamine + diphosphate [RHEA:13509]
  Cofactors: Mg(2+)
  Location: Cytoplasm
  Function: Catalyzes the last two sequential reactions in the de novo biosynthetic pathway for UDP-N-acetylglucosamine (UDP-GlcNAc). The C-terminal domain catalyzes the transfer of acetyl group from acetyl coenzyme A to glucosamine-1-phosphate (GlcN-1-P) to produce N-acetylglucosamine-1-phosphate (GlcNAc-1-P), which is converted into UDP-GlcNAc by the transfer of uridine 5-monophosphate (from uridine 5-triphosphate), a reaction catalyzed by the N-terminal domain.
  Evidence for the pathway: by sequence model
Member: UDP-3-O-acylglucosamine N-acyltransferase, gene lpxD (Mmwyl1_1282), UniProt A6VUT2, EC 2.3.1.191
  a UDP-3-O-[(3R)-3-hydroxyacyl]-alpha-D-glucosamine + a (3R)-hydroxyacyl-[ACP] = a UDP-2-N,3-O-bis[(3R)-3-hydroxyacyl]-alpha-D-glucosamine + holo-[ACP] + H(+) [RHEA:53836]
  Function: Catalyzes the N-acylation of UDP-3-O-acylglucosamine using 3-hydroxyacyl-ACP as the acyl donor. Is involved in the biosynthesis of lipid A, a phosphorylated glycolipid that anchors the lipopolysaccharide to the outer membrane of the cell.
  Evidence for the pathway: by sequence model
